Left side:
- 3',4',5'-O-trimethylmyricetin [3',4',5'-O-trimethylmyricetin 3,7-diolate]: CHEBI:194070; formula C18H14O8, charge -2; SMILES COc1cc(-c2oc3cc([O-])cc(O)c3c(=O)c2[O-])cc(OC)c1OC
- S-adenosyl-L-methionine [S-adenosyl-L-methionine zwitterion]: CHEBI:59789; formula C15H23N6O5S, charge 1; SMILES C[S+](CC[C@H]([NH3+])C(=O)[O-])C[C@H]1O[C@@H](n2cnc3c(N)ncnc32)[C@H](O)[C@@H]1O
Right side:
- 3,3',4',5'-O-tetramethylmyricetin [3,3',4',5'-O-tetramethylmyricetin 7-olate]: CHEBI:194076; formula C19H17O8, charge -1; SMILES COc1cc(-c2oc3cc([O-])cc(O)c3c(=O)c2OC)cc(OC)c1OC
- S-adenosyl-L-homocysteine [S-adenosyl-L-homocysteine zwitterion]: CHEBI:57856; formula C14H20N6O5S, charge 0; SMILES Nc1ncnc2c1ncn2[C@@H]1O[C@H](CSCC[C@H]([NH3+])C(=O)[O-])[C@@H](O)[C@H]1O
Reaction SMILES (left to right): COC1=CC(C2=C([O-])C(=O)C3=C(C=C([O-])C=C3O)O2)=CC(OC)=C1OC.C[S+](CC[C@H]([NH3+])C(=O)[O-])C[C@H]1O[C@@H](N2C=NC3=C2N=CN=C3N)[C@H](O)[C@@H]1O>>COC1=CC(C2=C(OC)C(=O)C3=C(C=C([O-])C=C3O)O2)=CC(OC)=C1OC.NC1=NC=NC2=C1N=CN2[C@@H]1O[C@H](CSCC[C@H]([NH3+])C(=O)[O-])[C@@H](O)[C@H]1O
Status: approved, chemically balanced.

Enzymes curated in Swiss-Prot (1 proteins, 1 organisms):
- Solanum lycopersicum (Tomato) (Lycopersicon esculentum): MOMT3, Myricetin 3-O-methyltransferase 3 (A0A3Q7HYF0; physiological direction left-to-right; experimental; PMID:22711283)

Literature: PMID:22711283

These participants make up RHEA:74771: 3',4',5'-O-trimethylmyricetin + S-adenosyl-L-methionine = 3,3',4',5'-O-tetramethylmyricetin + S-adenosyl-L-homocysteine
Gene Ontology function: GO:0102440 3',4',5'-trimethylmyricetin 3-O-methyltransferase activity
Cross-references: MetaCyc RXN-13918
